Overview of major metabolic pathways associated with Psy1 down-regulation in transgenic lines
Genetic analysis of phytoene synthase 1 (Psy1) gene function and regulation in common wheat. Shengnan Zhai, et al. BMC Plant Biol. 2016;16:228. PMC5073469, F5

Overview of major metabolic pathways associated with Psy1 down-regulation in transgenic lines. Genes that were 2-fold greater up- or down-regulated are shown in red or blue, respectively. The number of candidate genes in a relevant pathway is indicated in brackets, and the detail of candidate genes in each pathway is listed in Table S7. 1,3BPG, 3-phospho-D-glyceroyl phosphate; 3PG, 3-phospho-D-glycerate; FPP, farnesyl diphosphate; G3P, glyceraldehyde 3-phosphate; GGPP, geranylgeranyl pyrophosphate; PEP, phosphoenolpyruvate; PSY, phytoene synthase; ZDS, zeta-carotene desaturase
